Candidate Homo sapiens genes, from OCR of the figure and alias matching: CYLD, RNF125, ATG12, PIN1, TMEM171, IKBKE, IRF3, TANK, IKBKG, MAVS, CHUK, IKBKB, NFKBIB, NFKB1, TRAF2, MAPK12

Caption: The RIG-I-like receptor signalling pathway is represented with gene expression (log2 fold-change) values overlaid at all post-infection time points; shown from left to right are the 2, 6, 24 and 48 hpi time points, respectively. The colour intensity corresponds to the level of upregulation (red) or downregulation (blue) in the M. bovis-infected versus the control non-infected alveolar macrophages. Genes coloured in grey were not significantly DE and genes coloured in white were filtered out due to low expression.
Paper: RNA sequencing provides exquisite insight into the manipulation of the alveolar macrophage by tubercle bacilli. Nicolas C. Nalpas, et al. Sci Rep. 2015;5:13629. PMC4642568, F2
Pathway figure: RNA sequencing provides exquisite insight into the manipulation of the alveolar macrophage by tubercle bacilli
